Guanosine Monophosphate
Danio rerio, Comparative Toxicogenomics Database, MeSH D006157

Effects on cell and tissue processes:
- [[chromic chloride results in increased abundance of Chromium] which affects purine nucleotide metabolic process] which results in increased abundance of Guanosine Monophosphate, in Embryo, Nonmammalian (PMID 36727205)
- [[Potassium Dichromate results in increased abundance of Chromium] which affects purine nucleotide metabolic process] which results in increased abundance of Guanosine Monophosphate, in Embryo, Nonmammalian (PMID 36727205)
